Curated chemical-gene interactions, Comparative Toxicogenomics Database
Organism: Mus musculus

The compound results in increased activity of protein:
- Casp9 (PMID 22964516)

Compound: SB 273005 (MeSH C420822)
